Target: AGFG2
Organism: Homo sapiens
Identifier: O95081
Protein name: Arf-GAP domain and FG repeat-containing protein 2

Regulation collected from pathway and interaction resources:
AR (Androgen receptor) regulates transcription of AGFG2 [HTRIdb; PMID 20610535]
STAT1 (Signal transducer and activator of transcription 1-alpha/beta) represses transcription of AGFG2 [ORegAnno, PAZAR, DoRothEA confidence A; PMID 22951020]
Binding partners, no direction known: EPS15 [HPRD, LMPID; PMID 9303539]

Intercellular roles and location: intracellular